Organism: Homo sapiens
Source: miRTarBase
Content: experimentally tested microRNA to target interactions; genes are those of the organism named

Repressed targets with strong evidence (1):
- PTEN (phosphatase and tensin homolog): Luciferase reporter assay, Western blotting, Immunohistochemistry (IHC), qRT-PCR (site CAGAAAUUUUCAAUUUGAGAUUC); PMID 33415108

microRNA: hsa-miR-216a-5p
